Cholesterol (part 2 of 5)
Mus musculus, Comparative Toxicogenomics Database, MeSH D002784

- [Tobacco Smoke Pollution promotes the reaction [LDLR protein affects the susceptibility to Dietary Fats]] which results in increased abundance of Cholesterol (PMID 22659316)
- Glucagon analog inhibits the reaction [LEPR gene mutant form results in increased abundance of Cholesterol] (PMID 29988851)
- LEPR gene mutant form results in increased abundance of Cholesterol (PMID 29988851)
- [Capsaicin results in decreased expression of LRP1 protein] which results in decreased uptake of Cholesterol (PMID 21908651)
- [Capsaicin results in decreased expression of LRP1 protein] which results in increased secretion of Cholesterol (PMID 21908651)
- [Cholesterol co-treated with 1,2-dioleoyloxy-3-(trimethylammonium)propane] results in increased expression of LY6A mRNA (PMID 22129739)
- [Cholesterol co-treated with 1,2-dioleoyloxy-3-(trimethylammonium)propane] results in increased expression of LY6C mRNA (PMID 22129739)
- [Cholesterol co-treated with 1,2-dioleoyloxy-3-(trimethylammonium)propane] results in increased expression of LY6E mRNA (PMID 22129739)
- Cholesterol inhibits the reaction [Cadmium Chloride results in increased cleavage of MAP1LC3B protein] (PMID 29486218)
- [Cholesterol co-treated with 1,2-dioleoyloxy-3-(trimethylammonium)propane] results in increased expression of MARCO mRNA (PMID 22129739)
- [Cholesterol co-treated with 1,2-dioleoyloxy-3-(trimethylammonium)propane] results in increased expression of MIA2 mRNA (PMID 22129739)
- Atrazine promotes the reaction [[lard co-treated with Cholesterol co-treated with Sucrose] results in increased expression of MLXIPL mRNA] (PMID 24440342)
- [lard co-treated with Cholesterol co-treated with Sucrose] results in increased expression of MLXIPL mRNA (PMID 24440342)
- [Cholesterol co-treated with 1,2-dioleoyloxy-3-(trimethylammonium)propane] results in increased expression of MPEG1 mRNA (PMID 22129739)
- [Cholesterol co-treated with 1,2-dioleoyloxy-3-(trimethylammonium)propane] results in increased expression of MS4A4C mRNA (PMID 22129739)
- [Cholesterol co-treated with 1,2-dioleoyloxy-3-(trimethylammonium)propane] results in increased expression of MT1 mRNA (PMID 22129739)
- [Cholesterol co-treated with 1,2-dioleoyloxy-3-(trimethylammonium)propane] results in increased expression of MT2 mRNA (PMID 22129739)
- [Cholesterol co-treated with 1,2-dioleoyloxy-3-(trimethylammonium)propane] results in increased expression of MUP6 mRNA (PMID 22129739)
- [Cholesterol co-treated with 1,2-dioleoyloxy-3-(trimethylammonium)propane] results in increased expression of NAB2 mRNA (PMID 22129739)
- [Cholesterol co-treated with Resveratrol] inhibits the reaction [bisphenol A results in decreased expression of NBN protein] (PMID 33239236)
- NBN protein inhibits the reaction [[Cholesterol co-treated with bisphenol A] results in increased expression of NLRP3 protein] (PMID 33239236)
- Cholesterol inhibits the reaction [Irbesartan results in increased expression of NCF1 mRNA] (PMID 19028402)
- Cholesterol inhibits the reaction [Irbesartan results in increased expression of NCF1 protein] (PMID 19028402)
- NCOA2 protein affects the metabolism of Cholesterol (PMID 14993927)
- Cholesterol inhibits the reaction [Irbesartan results in increased expression of NFKB1 protein] (PMID 19028402)
- Cholesterol inhibits the reaction [Irbesartan results in increased phosphorylation of NFKBIB protein] (PMID 19028402)
- Amitriptyline inhibits the reaction [Cholesterol analog affects the localization of NLRP3 protein] (PMID 28633109)
- [Cholesterol co-treated with bisphenol A] results in increased expression of NLRP3 protein (PMID 33239236)
- Resveratrol inhibits the reaction [[Cholesterol co-treated with bisphenol A] results in increased expression of NLRP3 protein] (PMID 33239236)
- SMPD1 protein affects the reaction [Cholesterol analog affects the localization of NLRP3 protein] (PMID 28633109)
- NPC1 affects the localization of Cholesterol (PMID 12183525)
- NPC1 protein affects the abundance of Cholesterol (PMID 18483620)
- [Cholesterol deficiency co-treated with Dietary Fats] results in decreased expression of NPC1L1 mRNA (PMID 18356535)
- NR1H2 gene mutant form inhibits the reaction [pitavastatin inhibits the reaction [8-((4-chlorophenyl)thio)cyclic-3',5'-AMP results in increased export of Cholesterol]] (PMID 16415093)
- NR1H2 gene mutant form inhibits the reaction [pitavastatin results in decreased export of Cholesterol] (PMID 16415093)
- [RXRB protein binds to NR1H2 protein] which affects the metabolism of Cholesterol (PMID 14993927)
- NR1H3 gene mutant form inhibits the reaction [pitavastatin inhibits the reaction [8-((4-chlorophenyl)thio)cyclic-3',5'-AMP results in increased export of Cholesterol]] (PMID 16415093)
- NR1H3 gene mutant form inhibits the reaction [pitavastatin results in decreased export of Cholesterol] (PMID 16415093)
- NR1H4 protein results in increased export of Cholesterol (PMID 30996006)
- NR1I2 protein affects the metabolism of Cholesterol (PMID 15684063)
- [NR1I2 protein affects the susceptibility to Pregnenolone Carbonitrile] which affects the abundance of Cholesterol (PMID 38971454)
- [1,4-bis(2-(3,5-dichloropyridyloxy))benzene results in increased activity of NR1I3 protein] which results in increased abundance of Cholesterol (PMID 22101211)
- NR1I3 protein affects the metabolism of Cholesterol (PMID 15684063)
- NR5A2 gene mutant form affects the abundance of Cholesterol (PMID 29515023)
- [Cholesterol co-treated with 1,2-dioleoyloxy-3-(trimethylammonium)propane] results in increased expression of OAS1A mRNA (PMID 22129739)
- [Cholesterol co-treated with 1,2-dioleoyloxy-3-(trimethylammonium)propane] results in increased expression of OAS1F mRNA (PMID 22129739)
- [Cholesterol co-treated with 1,2-dioleoyloxy-3-(trimethylammonium)propane] results in increased expression of OAS3 mRNA (PMID 22129739)
- [Cholesterol co-treated with 1,2-dioleoyloxy-3-(trimethylammonium)propane] results in increased expression of OASL2 mRNA (PMID 22129739)
- [Cholesterol co-treated with 1,2-dioleoyloxy-3-(trimethylammonium)propane] results in increased expression of OR1J14 mRNA (PMID 22129739)
- [Cholesterol co-treated with 1,2-dioleoyloxy-3-(trimethylammonium)propane] results in increased expression of OR52R1 mRNA (PMID 22129739)
- [Cholesterol co-treated with 1,2-dioleoyloxy-3-(trimethylammonium)propane] results in increased expression of OR5W20 mRNA (PMID 22129739)
- [Cholesterol co-treated with 1,2-dioleoyloxy-3-(trimethylammonium)propane] results in increased expression of ORM3 mRNA (PMID 22129739)
- [Cholesterol co-treated with 1,2-dioleoyloxy-3-(trimethylammonium)propane] results in increased expression of OTOF mRNA (PMID 22129739)
- bisphenol A promotes the reaction [Cholesterol results in increased cleavage of PARP1 protein] (PMID 33239236)
- Resveratrol inhibits the reaction [bisphenol A promotes the reaction [Cholesterol results in increased cleavage of PARP1 protein]] (PMID 33239236)
- [Cholesterol co-treated with 1,2-dioleoyloxy-3-(trimethylammonium)propane] results in increased expression of PCBP1 mRNA (PMID 22129739)
- [2,4-Dichlorophenoxyacetic Acid co-treated with Glyphosate] promotes the reaction [[lard co-treated with Cholesterol co-treated with Glucose co-treated with Sucrose co-treated with Fructose] results in decreased expression of PCNA protein] (PMID 37615203)
- [2,4-Dichlorophenoxyacetic Acid co-treated with lard co-treated with Cholesterol co-treated with Glucose co-treated with Sucrose co-treated with Fructose] results in decreased expression of PCNA protein (PMID 37615203)
- [Glyphosate co-treated with lard co-treated with Cholesterol co-treated with Glucose co-treated with Sucrose co-treated with Fructose] results in decreased expression of PCNA protein (PMID 37615203)
- [lard co-treated with Cholesterol co-treated with Glucose co-treated with Sucrose co-treated with Fructose] results in decreased expression of PCNA protein (PMID 37615203)
- [lard co-treated with Cholesterol co-treated with Sucrose co-treated with Atrazine] results in increased expression of PKLR mRNA (PMID 24440342)
- [lard co-treated with Cholesterol co-treated with Sucrose co-treated with cypermethrin] results in increased expression of PKLR mRNA (PMID 24440342)
- [lard co-treated with Cholesterol co-treated with Sucrose co-treated with Ethinyl Estradiol] results in increased expression of PKLR mRNA (PMID 24440342)
- PON1 protein results in decreased chemical synthesis of Cholesterol (PMID 12615663)
- Atrazine promotes the reaction [[lard co-treated with Cholesterol co-treated with Sucrose] results in increased expression of PPARA mRNA] (PMID 24440342)
- cypermethrin promotes the reaction [[lard co-treated with Cholesterol co-treated with Sucrose] results in increased expression of PPARA mRNA] (PMID 24440342)
- Ethinyl Estradiol promotes the reaction [[lard co-treated with Cholesterol co-treated with Sucrose] results in increased expression of PPARA mRNA] (PMID 24440342)
- [lard co-treated with Cholesterol co-treated with Sucrose] results in increased expression of PPARA mRNA (PMID 24440342)
- Atrazine promotes the reaction [[lard co-treated with Cholesterol co-treated with Sucrose] results in increased expression of PPARG mRNA] (PMID 24440342)
- [Dietary Fats co-treated with Cholesterol] results in increased expression of PPARG mRNA (PMID 18302760)
- [lard co-treated with Cholesterol co-treated with Sucrose] results in increased expression of PPARG mRNA (PMID 24440342)
- Losartan inhibits the reaction [[Dietary Fats co-treated with Cholesterol] results in increased expression of PPARG mRNA] (PMID 18302760)
- Rosiglitazone inhibits the reaction [[Dietary Fats co-treated with Cholesterol] results in increased expression of PPARG mRNA] (PMID 18302760)
- [Cholesterol co-treated with 1,2-dioleoyloxy-3-(trimethylammonium)propane] results in increased expression of PPP1R3G mRNA (PMID 22129739)
- [Cholesterol co-treated with 1,2-dioleoyloxy-3-(trimethylammonium)propane] results in increased expression of PSRC1 mRNA (PMID 22129739)
- Amitriptyline inhibits the reaction [Cholesterol analog affects the localization of PYCARD protein] (PMID 28633109)
- [Cholesterol co-treated with 1,2-dioleoyloxy-3-(trimethylammonium)propane] results in increased expression of PYCARD mRNA (PMID 22129739)
- SMPD1 protein affects the reaction [Cholesterol analog affects the localization of PYCARD protein] (PMID 28633109)
- Cholesterol inhibits the reaction [Irbesartan results in increased expression of RAC1 mRNA] (PMID 19028402)
- Cholesterol inhibits the reaction [Irbesartan results in increased expression of RELA protein] (PMID 19028402)
- [Cholesterol co-treated with 1,2-dioleoyloxy-3-(trimethylammonium)propane] results in increased expression of RPS21 mRNA (PMID 22129739)
- Cholesterol inhibits the reaction [Nicotine results in increased phosphorylation of RPS6 protein] (PMID 31629012)
- Trehalose inhibits the reaction [Cholesterol inhibits the reaction [Cadmium Chloride results in increased cleavage of RPS6KB1 protein]] (PMID 29486218)
- Trehalose inhibits the reaction [Cholesterol results in increased phosphorylation of RPS6KB1 protein] (PMID 29486218)
- [Cholesterol co-treated with 1,2-dioleoyloxy-3-(trimethylammonium)propane] results in increased expression of SAA1 mRNA (PMID 22129739)
- [Cholesterol co-treated with 1,2-dioleoyloxy-3-(trimethylammonium)propane] results in increased expression of SAA2 mRNA (PMID 22129739)
- [Cholesterol co-treated with 1,2-dioleoyloxy-3-(trimethylammonium)propane] results in increased expression of SAA3 mRNA (PMID 22129739)
- [Dietary Fats co-treated with Cholesterol] results in decreased expression of SCARB1 mRNA (PMID 18302760)
- Losartan inhibits the reaction [[Dietary Fats co-treated with Cholesterol] results in decreased expression of SCARB1 mRNA] (PMID 18302760)
- SCARB1 protein affects the transport of Cholesterol (PMID 26651060)
- [lard co-treated with Cholesterol co-treated with Sucrose co-treated with Atrazine] results in increased expression of SCD1 mRNA (PMID 24440342)
- [lard co-treated with Cholesterol co-treated with Sucrose co-treated with cypermethrin] results in increased expression of SCD1 mRNA (PMID 24440342)
- [Cholesterol co-treated with 1,2-dioleoyloxy-3-(trimethylammonium)propane] results in increased expression of SHISA5 mRNA (PMID 22129739)
- [Dietary Fats co-treated with bisphenol A co-treated with Cholesterol] results in decreased expression of SIRT1 protein (PMID 33239236)
- Resveratrol inhibits the reaction [[Dietary Fats co-treated with bisphenol A co-treated with Cholesterol] results in decreased expression of SIRT1 protein] (PMID 33239236)
- Atrazine promotes the reaction [[lard co-treated with Cholesterol co-treated with Sucrose] results in increased expression of SLC2A2 mRNA] (PMID 24440342)
- cypermethrin promotes the reaction [[lard co-treated with Cholesterol co-treated with Sucrose] results in increased expression of SLC2A2 mRNA] (PMID 24440342)
- Ethinyl Estradiol promotes the reaction [[lard co-treated with Cholesterol co-treated with Sucrose] results in increased expression of SLC2A2 mRNA] (PMID 24440342)
- [lard co-treated with Cholesterol co-treated with Sucrose] results in increased expression of SLC2A2 mRNA (PMID 24440342)
- [Cholesterol co-treated with 1,2-dioleoyloxy-3-(trimethylammonium)propane] results in increased expression of SMAD3 mRNA (PMID 22129739)
- [Cholesterol co-treated with 1,2-dioleoyloxy-3-(trimethylammonium)propane] results in increased expression of SMPD3 mRNA (PMID 22129739)
- SORT1 protein results in decreased abundance of Cholesterol (PMID 25805502)
- Cholesterol inhibits the reaction [Cadmium Chloride results in decreased expression of SQSTM1 protein] (PMID 29486218)
- [lard co-treated with Cholesterol co-treated with Sucrose co-treated with Atrazine] results in increased expression of SREBF1 mRNA (PMID 24440342)
- [lard co-treated with Cholesterol co-treated with Sucrose co-treated with Ethinyl Estradiol] results in increased expression of SREBF1 mRNA (PMID 24440342)
- STAR protein affects the transport of Cholesterol (PMID 14630719)
- Cholesterol inhibits the reaction [Nicotine results in decreased phosphorylation of STAT5 protein] (PMID 31629012)
- [methyl-beta-cyclodextrin results in decreased abundance of Cholesterol] promotes the reaction [SV2A protein binds to Botulinum Toxins, Type A] (PMID 28645175)
- [Cholesterol co-treated with 1,2-dioleoyloxy-3-(trimethylammonium)propane] results in increased expression of SYNPO mRNA (PMID 22129739)
- [Cholesterol co-treated with 1,2-dioleoyloxy-3-(trimethylammonium)propane] results in increased expression of TAFA2 mRNA (PMID 22129739)
- [Cholesterol co-treated with 1,2-dioleoyloxy-3-(trimethylammonium)propane] results in increased expression of TFAP2E mRNA (PMID 22129739)
- [Cholesterol co-treated with 1,2-dioleoyloxy-3-(trimethylammonium)propane] results in increased expression of TFF3 mRNA (PMID 22129739)
- [Cholesterol co-treated with 1,2-dioleoyloxy-3-(trimethylammonium)propane] results in increased expression of TGTP1 mRNA (PMID 22129739)
- Cholesterol inhibits the reaction [Irbesartan results in increased expression of TNF mRNA] (PMID 19028402)
- Cholesterol inhibits the reaction [Irbesartan results in increased expression of TNF protein] (PMID 19028402)
- [Dietary Fats co-treated with bisphenol A co-treated with Cholesterol] results in increased secretion of TNF protein (PMID 33239236)
- TRIB3 protein results in increased abundance of and results in increased secretion of Cholesterol (PMID 32929351)
- [Cholesterol co-treated with 1,2-dioleoyloxy-3-(trimethylammonium)propane] results in increased expression of UBD mRNA (PMID 22129739)
- Cholesterol inhibits the reaction [Irbesartan results in increased expression of VCAM1 mRNA] (PMID 19028402)
- Cholesterol inhibits the reaction [Irbesartan results in increased expression of VCAM1 protein] (PMID 19028402)
- [Cholesterol co-treated with 1,2-dioleoyloxy-3-(trimethylammonium)propane] results in increased expression of ZBP1 mRNA (PMID 22129739)

Effects on cell and tissue processes:
- [Cholesterol results in increased positive regulation of peptidyl-threonine phosphorylation] which results in increased AMP-activated protein kinase activity, in Liver, Hepatocytes (PMID 29486218)
- Buthionine Sulfoximine promotes the reaction [[Cholesterol co-treated with Sodium Cholate] results in decreased antioxidant activity], in Liver (PMID 37051633)
- S-ethyl glutathione inhibits the reaction [Buthionine Sulfoximine promotes the reaction [[Cholesterol co-treated with Sodium Cholate] results in decreased antioxidant activity]], in Liver (PMID 37051633)
- [1,3-butadiene affects C21-steroid hormone metabolic process] which results in decreased abundance of Cholesterol, in Lung (PMID 34648870)
- [[Tretinoin results in increased positive regulation of phenotypic switching] which affects cell communication] which results in increased secretion of Cholesterol, in Liver, Hepatocytes (PMID 32929351)
- TRIB3 protein inhibits the reaction [[[Tretinoin results in increased positive regulation of phenotypic switching] which affects cell communication] which results in increased secretion of Cholesterol], in Liver, Hepatocytes (PMID 32929351)
- TRIB3 protein promotes the reaction [[[Tretinoin results in increased positive regulation of phenotypic switching] which affects cell communication] which results in increased secretion of Cholesterol], in Liver, Hepatocytes (PMID 32929351)
- [2,4-Dichlorophenoxyacetic Acid co-treated with Glyphosate] promotes the reaction [[lard co-treated with Cholesterol co-treated with Glucose co-treated with Sucrose co-treated with Fructose] results in decreased cell population proliferation], in Spermatogonia (PMID 37615203)
- [2,4-Dichlorophenoxyacetic Acid co-treated with Glyphosate] promotes the reaction [[lard co-treated with Cholesterol co-treated with Glucose co-treated with Sucrose co-treated with Fructose] results in decreased cell population proliferation], in Epididymis, Epithelial Cells (PMID 37615203)
- [2,4-Dichlorophenoxyacetic Acid co-treated with Glyphosate] promotes the reaction [[[lard co-treated with Cholesterol co-treated with Glucose co-treated with Sucrose co-treated with Fructose] results in decreased cell population proliferation] which results in decreased expression of PCNA protein], in Spermatogonia (PMID 37615203)
- [2,4-Dichlorophenoxyacetic Acid co-treated with Glyphosate] promotes the reaction [[[lard co-treated with Cholesterol co-treated with Glucose co-treated with Sucrose co-treated with Fructose] results in decreased cell population proliferation] which results in decreased expression of PCNA protein], in Epididymis, Epithelial Cells (PMID 37615203)
- [2,4-Dichlorophenoxyacetic Acid co-treated with lard co-treated with Cholesterol co-treated with Glucose co-treated with Sucrose co-treated with Fructose] results in decreased cell population proliferation, in Spermatogonia (PMID 37615203)
- [[2,4-Dichlorophenoxyacetic Acid co-treated with lard co-treated with Cholesterol co-treated with Glucose co-treated with Sucrose co-treated with Fructose] results in decreased cell population proliferation] which results in decreased expression of PCNA protein, in Spermatogonia (PMID 37615203)
- 2,4-Dichlorophenoxyacetic Acid promotes the reaction [[lard co-treated with Cholesterol co-treated with Glucose co-treated with Sucrose co-treated with Fructose] results in decreased cell population proliferation], in Epididymis, Epithelial Cells (PMID 37615203)
- 2,4-Dichlorophenoxyacetic Acid promotes the reaction [[[lard co-treated with Cholesterol co-treated with Glucose co-treated with Sucrose co-treated with Fructose] results in decreased cell population proliferation] which results in decreased expression of PCNA protein], in Epididymis, Epithelial Cells (PMID 37615203)
- Cholesterol inhibits the reaction [Lovastatin results in decreased cell population proliferation], in Phagocytes, Cell Line (PMID 19260826)
- [Glyphosate co-treated with lard co-treated with Cholesterol co-treated with Glucose co-treated with Sucrose co-treated with Fructose] results in decreased cell population proliferation, in Spermatogonia (PMID 37615203)
- [[Glyphosate co-treated with lard co-treated with Cholesterol co-treated with Glucose co-treated with Sucrose co-treated with Fructose] results in decreased cell population proliferation] which results in decreased expression of PCNA protein, in Spermatogonia (PMID 37615203)
- [lard co-treated with Cholesterol co-treated with Glucose co-treated with Sucrose co-treated with Fructose] results in decreased cell population proliferation, in Spermatogonia (PMID 37615203)
- [lard co-treated with Cholesterol co-treated with Glucose co-treated with Sucrose co-treated with Fructose] results in decreased cell population proliferation, in Epididymis, Epithelial Cells (PMID 37615203)
- [[lard co-treated with Cholesterol co-treated with Glucose co-treated with Sucrose co-treated with Fructose] results in decreased cell population proliferation] which results in decreased expression of PCNA protein, in Spermatogonia (PMID 37615203)
- [[lard co-treated with Cholesterol co-treated with Glucose co-treated with Sucrose co-treated with Fructose] results in decreased cell population proliferation] which results in decreased expression of PCNA protein, in Epididymis, Epithelial Cells (PMID 37615203)
- [cariprazine results in decreased cholesterol biosynthetic process] which results in decreased abundance of Cholesterol, in Neural Stem Cells, Cell Line, Tumor (PMID 29698737)
- [Dietary Fats results in increased cholesterol biosynthetic process] which results in increased abundance of Cholesterol, in Serum (PMID 31747621)
- [[Dietary Sugars co-treated with Dietary Fats co-treated with Streptozocin] results in increased cholesterol biosynthetic process] which results in increased abundance of Cholesterol, in Serum (PMID 31743741)
- Genistein inhibits the reaction [[Dietary Fats results in increased cholesterol biosynthetic process] which results in increased abundance of Cholesterol], in Serum (PMID 31747621)
- Metformin inhibits the reaction [[[Dietary Sugars co-treated with Dietary Fats co-treated with Streptozocin] results in increased cholesterol biosynthetic process] which results in increased abundance of Cholesterol], in Serum (PMID 31743741)
- [[Methionine deficiency co-treated with Choline deficiency co-treated with Dietary Fats] affects cholesterol biosynthetic process] which results in increased abundance of Cholesterol, in Liver (PMID 31678261)
- [[Pamidronate results in increased susceptibility to Acetylmuramyl-Alanyl-Isoglutamine] which affects cholesterol biosynthetic process] which results in decreased abundance of Cholesterol, in Serum (PMID 21282739)
- perilla seed oil inhibits the reaction [[[Dietary Sugars co-treated with Dietary Fats co-treated with Streptozocin] results in increased cholesterol biosynthetic process] which results in increased abundance of Cholesterol], in Serum (PMID 31743741)
- Smoke promotes the reaction [[[Methionine deficiency co-treated with Choline deficiency co-treated with Dietary Fats] affects cholesterol biosynthetic process] which results in increased abundance of Cholesterol], in Liver (PMID 31678261)
- [trans-1,4-Bis(2-chlorobenzaminomethyl)cyclohexane Dihydrochloride results in decreased cholesterol biosynthetic process] which results in decreased abundance of Cholesterol, in Neural Stem Cells, Cell Line, Tumor (PMID 29698737)
- 1,2-dioleoyl-sn-glycero-3-phosphoglycerol inhibits the reaction [[3-beta-(2-(diethylamino)ethoxy)androst-5-en-17-one results in decreased cholesterol efflux] which results in increased abundance of Cholesterol], in Bone Marrow, Macrophages, Cells, Cultured, Lysosomes (PMID 36860548)
- [3-beta-(2-(diethylamino)ethoxy)androst-5-en-17-one results in decreased cholesterol efflux] which results in increased abundance of Cholesterol, in Bone Marrow, Macrophages, Cells, Cultured, Lysosomes (PMID 36860548)
- 2,3,5-trichloro-6-phenyl-(1,4)benzoquinone promotes the reaction [[malondialdehyde-low density lipoprotein, human results in decreased cholesterol homeostasis] which results in increased abundance of Cholesterol], in RAW 264.7 Cells (PMID 32434321)
